MNXR112564: ethanol:cytochrome c oxidoreductase

Reaction: ethanol + 2 an oxidized cytochrome cL = 2 Ferrocytochrome cL + acetaldehyde
Not balanced or not checked.
Compounds:
- ethanol (MNXM1108092; chebi:16236), C2H6O, charge 0, SMILES CCO
- an oxidized cytochrome cL (MNXM8480; metacycM:Cytochromes-CL-Ox), H3Fe*, charge 3, SMILES [H][*]([H])([H])[Fe+3]
- Ferrocytochrome cL (MNXM726784; keggC:C18234)
- acetaldehyde (MNXM75; chebi:15343), C2H4O, charge 0, SMILES CC=O
EC numbers: 1.1.2.7 (methanol dehydrogenase (cytochrome c))

The same reaction in each source database:
- KEGG R09127 (ethanol:cytochrome c oxidoreductase): Ethanol + 2 Ferricytochrome cL <=> Acetaldehyde + 2 Ferrocytochrome cL + 2 H+
